Type: protein
Organism: Homo sapiens

Curated causal relations that act on it:
- CyclinE/CDK2 (complex: CCNE2, CDK2) up-regulates the activity of [this protein] by phosphorylation at Ser1001 (DIGVVEEsPEKGDEI).
  Evidence (PMID 21646402; in vitro): We found that [this protein] also associated with TopBP1 in a Cdk-regulated manner in human cells and that [this protein] was phosphorylated within a conserved Cdk consensus target sequence (on S976 in X. laevis and S1000 in humans). Recombinant human Cdk2-cyclin E also phosphorylated this residue of [this protein] in vitro very effectively.
- CHEK1 (Serine/threonine-protein kinase Chk1) down-regulates the activity of [this protein] by phosphorylation.
  Evidence (PMID 25557548; Homo sapiens): In principle, phosphorylation of [this protein] by Chk1 may alter its conformation or directly affect its interactions with other proteins to preclude helicase activation. The fact that the TRCT domain blocks the binding of Chk1 to [this protein] suggests that Chk1 suppresses the initiating function of [this protein].

Regulated entity: TICRR
Identifier: Q7Z2Z1
Protein name: Treslin